mutant succinate dehydrogenase

Organism: Homo sapiens

Reactions catalysed
Coenzyme Q10 + FAD + Succinic acid <=> FADH + Fumaric acid + QH2

Subunits
Succinate dehydrogenase [ubiquinone] cytochrome b small subunit, mitochondrial (SDHD, UniProt O14521). Membrane-anchoring subunit of succinate dehydrogenase (SDH) that is involved in complex II of the mitochondrial electron transport chain and is responsible for transferring electrons from succinate to ubiquinone (coenzyme Q) (By similarity).
Succinate dehydrogenase cytochrome b560 subunit, mitochondrial (SDHC, UniProt Q99643). Membrane-anchoring subunit of succinate dehydrogenase (SDH) that is involved in complex II of the mitochondrial electron transport chain and is responsible for transferring electrons from succinate to ubiquinone (coenzyme Q).
Succinate dehydrogenase [ubiquinone] iron-sulfur subunit, mitochondrial (SDHB, UniProt P21912), EC 1.3.5.1. Iron-sulfur protein (IP) subunit of succinate dehydrogenase (SDH) that is involved in complex II of the mitochondrial electron transport chain and is responsible for transferring electrons from succinate to ubiquinone (coenzyme Q).
Succinate dehydrogenase [ubiquinone] flavoprotein subunit, mitochondrial (SDHA, UniProt P31040), EC 1.3.5.1. Flavoprotein (FP) subunit of succinate dehydrogenase (SDH) that is involved in complex II of the mitochondrial electron transport chain and is responsible for transferring electrons from succinate to ubiquinone (coenzyme Q). Can act as a tumor suppressor.